Regulon: YhcF regulon
Species: Clostridium perfringens ATCC 13124
Database: RegPrecise 3
Biological process: Multidrug resistance; Multidrug efflux
Regulator family: GntR/Others
Regulator locus tag: CPF_2285
Regulog: YhcF - Clostridia-1
Regulator type: Transcription factor
Size: 4 genes in 1 operons
Method: comparative genomics reconstruction; positions are relative to the first gene's start codon

Regulated operons:
Operon yhcG-yhcI-CPF_2286-yhcF
  Sites: GTGTATTAGTGGTATAATACAC at -93 (score 6.7); GTGTATTAATGAAGTAATACAT at -62 (score 6.9)
  yhcG (CPF_2288): ABC-type multidrug transport system, ATPase component
  yhcI (CPF_2287): ABC-type multidrug transport system, permease component
  CPF_2286: hypothetical protein
  yhcF (CPF_2285): Transcriptional regulator, GntR family
